Reaction: H2O + Crotonoyl-CoA <-> 3-Hydroxybutanoyl-CoA (SABIO-RK)

Bos taurus: enoyl-CoA hydratase (EC 4.2.1.17), ECHS1 (Q58DM8). Source: Chromodomain Protein CDYL Acts as a Crotonyl-CoA Hydratase to Regulate Histone Crotonylation and Spermatogenesis (PMID 28803779).
  H2O + Crotonoyl-CoA => 3-Hydroxybutanoyl-CoA; tissue liver; rate law Michaelis-Menten; recombinant; 30 °C; Vmax 6.062e-07 ± 1.583e-08 M s^-1, concentration(unknown compound) 7e-09 M, concentration(Crotonoyl-CoA) 1e-05 to 0.0003 M, Km(Crotonoyl-CoA) 1.45e-05 ± 1.44e-06 M
Clostridium acetobutylicum: short-chain-enoyl-CoA hydratase (EC 4.2.1.150), crt (P52046). Source: Purification and characterization of crotonase from Clostridium acetobutylicum (PMID 5057466).
  Crotonoyl-CoA + H2O => 3-Hydroxybutanoyl-CoA; rate law Substrate inhibition; 25 °C; concentration(Crotonoyl-CoA) 0 to 0.00025 M, concentration(unknown compound) 2e-06 mg/ml, Vmax 1.083e+05 mol s^-1 mol^-1, Km(Crotonoyl-CoA) 3e-05 M
Escherichia coli: crotonobetainyl-CoA hydratase (EC 4.2.1.149), caiD (P31551). Source: Involvement of coenzyme A esters and two new enzymes, an enoyl-CoA hydratase and a CoA-transferase, in the hydration of crotonobetaine to L-carnitine by Escherichia coli (PMID 11551212).
  H2O + Crotonoyl-CoA => 3-Hydroxybutanoyl-CoA; rate law Michaelis-Menten; recombinant; pH 7.5, 37 °C; Vmax 5e-06 mol s^-1 g^-1, Km(Crotonoyl-CoA) 3.8e-05 M
Homo sapiens: enoyl-CoA hydratase (EC 4.2.1.17), ECHS1 (P30084). Source: Clinical, biochemical and metabolic characterisation of a mild form of human short-chain enoyl-CoA hydratase deficiency: significance of increased N-acetyl-S-(2-carboxypropyl)cysteine excretion (PMID 26251176).
  Crotonoyl-CoA + H2O => 3-Hydroxybutanoyl-CoA; rate law Michaelis-Menten; recombinant; pH 8, 25 °C; Km(Crotonoyl-CoA) 1.275e-05 M, Vmax 0.0009107 mol s^-1 g^-1
Homo sapiens: enoyl-CoA hydratase (EC 4.2.1.17), CDYL (Q9Y232). Source: Chromodomain Protein CDYL Acts as a Crotonyl-CoA Hydratase to Regulate Histone Crotonylation and Spermatogenesis (PMID 28803779).
  H2O + Crotonoyl-CoA => 3-Hydroxybutanoyl-CoA; rate law Michaelis-Menten; recombinant; 30 °C; Vmax 3.348e-07 ± 3.383e-08 M s^-1, concentration(Crotonoyl-CoA) 1e-05 to 0.0003 M, Km(Crotonoyl-CoA) 7.375e-05 ± 1.606e-05 M, concentration(unknown compound) 7e-09 M
Homo sapiens: 3-hydroxyoctanoyl-[acyl-carrier-protein] dehydratase (EC 4.2.1.59), FASN (P49327). Source: Substrate recognition by the human fatty-acid synthase (PMID 16215233).
  Crotonoyl-CoA + H2O => 3-Hydroxybutanoyl-CoA
  H2O + Crotonoyl-CoA => 3-Hydroxybutanoyl-CoA
  H2O + Crotonoyl-CoA => 3-Hydroxybutanoyl-CoA; rate law Michaelis-Menten; recombinant; pH 7, 25 °C; kcat/Km(Crotonoyl-CoA) 1.5e+04 ± 1.333e+04 M^-1 s^-1, concentration(Crotonoyl-CoA) 5e-06 to 4e-05 M, Km(Crotonoyl-CoA) 7e-06 ± 5e-06 M, concentration(unknown compound) 8e-08 M, kcat 0.1 ± 0.01667 s^-1
Mycobacterium tuberculosis: enoyl-CoA hydratase (EC 4.2.1.17), htdZ (P9WNP3). Source: Structure and function of Rv0130, a conserved hypothetical protein from Mycobacterium tuberculosis (PMID 16963641).
  H2O + Crotonoyl-CoA => 3-Hydroxybutanoyl-CoA; rate law Michaelis-Menten; recombinant; pH 8, 30 °C; Vmax 1.6e-07 M s^-1, concentration(Crotonoyl-CoA) 5e-06 to 0.0001 M, kcat 110 s^-1, concentration(unknown compound) 1.5e-10 M, Km(Crotonoyl-CoA) 5.5e-05 M
  Crotonoyl-CoA + H2O => 3-Hydroxybutanoyl-CoA